Organism: Homo sapiens
Source: miRTarBase
Content: experimentally tested microRNA to target interactions; genes are those of the organism named

Repressed targets with strong evidence (2):
- EGFR (epidermal growth factor receptor): Luciferase reporter assay, Western blot (site AUUUAUCUUUCAAAGAGGUAUA, AUUUAUCUUUCAAAGCUUGCUA); Immunofluorescence, Luciferase reporter assay, qRT-PCR, Western blot; PMID 27302926, 28274892
- EIF3A (eukaryotic translation initiation factor 3 subunit A): Luciferase reporter assay, Western blotting, Immunohistochemistry (IHC), qRT-PCR; PMID 33000235

Weak evidence from HITS-CLIP, PMID 19536157 (1):
PAFAH2

Weak evidence from HITS-CLIP, PMID 23313552 (1):
CTNNB1

Weak evidence from HITS-CLIP, PMID 23824327 (10):
- AIFM2 (AIF family member 2, ferroptosis suppressor)
- CCDC171 (coiled-coil domain containing 171)
- CD55 (CD55 molecule (Cromer blood group))
- COG6 (component of oligomeric golgi complex 6)
- COX17 (cytochrome c oxidase copper chaperone COX17)
- GEN1 (GEN1 structure-specific endonuclease)
- ONECUT3 (one cut homeobox 3)
- PAN2 (poly(A) specific ribonuclease subunit PAN2)
- SLC44A1 (solute carrier family 44 member 1)
- ZMIZ2 (zinc finger MIZ-type containing 2)

Weak evidence from PAR-CLIP, PMID 20371350 (7):
- ZNF557 (zinc finger protein 557)
- ZBTB21 (zinc finger and BTB domain containing 21)
- SPRTN (SprT-like N-terminal domain)
- BTF3L4 (basic transcription factor 3 like 4)
- MRPL35 (mitochondrial ribosomal protein L35)
- MAP3K7 (mitogen-activated protein kinase kinase kinase 7)
- ZRANB1 (zinc finger RANBP2-type containing 1)

Weak evidence from PAR-CLIP, PMID 21572407 (6):
- GDAP2 (ganglioside induced differentiation associated protein 2)
- SAMD12 (sterile alpha motif domain containing 12)
- WEE1 (WEE1 G2 checkpoint kinase)
- ZCCHC2 (zinc finger CCHC-type containing 2)
- RBM7 (RNA binding motif protein 7)
- EIF2S1 (eukaryotic translation initiation factor 2 subunit alpha)

Weak evidence from PAR-CLIP, PMID 22012620 (5):
- ESRP2 (epithelial splicing regulatory protein 2)
- LIMA1 (LIM domain and actin binding 1)
- MALT1 (MALT1 paracaspase)
- MYBPC1 (myosin binding protein C1)
- PPIL3 (peptidylprolyl isomerase like 3)

Weak evidence from PAR-CLIP, PMID 23446348 (6):
- ADAMTS4 (ADAM metallopeptidase with thrombospondin type 1 motif 4)
- LMLN (leishmanolysin like peptidase)
- SOD2 (superoxide dismutase 2)
- TOGARAM2 (TOG array regulator of axonemal microtubules 2)
- TYW5 (tRNA-yW synthesizing protein 5)
- UCHL3 (ubiquitin C-terminal hydrolase L3)

Weak evidence from PAR-CLIP, PMID 23592263 (4):
- MIDEAS (mitotic deacetylase associated SANT domain protein)
- E2F2 (E2F transcription factor 2)
- OXR1 (oxidation resistance 1)
- RDH10 (retinol dehydrogenase 10)

Weak evidence from PAR-CLIP, PMID 24398324 (1):
- ITPRID2 (ITPR interacting domain containing 2)

Weak evidence from PAR-CLIP, PMID 27292025 (2):
- ARL6 (ARF like GTPase 6)
- LINC03040 (long independently transcribed non-coding RNA 3040)

microRNA: hsa-miR-875-5p
